A biochemical reaction

[Equation]
D-Glyceraldehyde 3-phosphate + Orthophosphate + NADP+ <=> 3-Phospho-D-glyceroyl phosphate + NADPH + H+

[Compounds]
  NADPH (C00005, C21H30N7O17P3)
  NADP+ (C00006, C21H29N7O17P3)
  Orthophosphate (C00009, H3PO4)
  H+ (C00080, H)
  D-Glyceraldehyde 3-phosphate (C00118, C3H7O6P)
  3-Phospho-D-glyceroyl phosphate (C00236, C3H8O10P2)

[Substrate-product pairs]
  NADPH / NADP+ (RC00001)
  D-Glyceraldehyde 3-phosphate / 3-Phospho-D-glyceroyl phosphate (RC00149)

[Pathways]
  Glycolysis / Gluconeogenesis (map00010)
  Carbon fixation by Calvin cycle (map00710)
  Metabolic pathways (map01100)
  Biosynthesis of secondary metabolites (map01110)
  Microbial metabolism in diverse environments (map01120)
  Carbon metabolism (map01200)
  Biosynthesis of amino acids (map01230)

[Modules]
  Glycolysis (Embden-Meyerhof pathway), glucose => pyruvate (M00001)
  Glycolysis, core module involving three-carbon compounds (M00002)
  Gluconeogenesis, oxaloacetate => fructose-6P (M00003)
  Reductive pentose phosphate cycle (Calvin cycle) (M00165)
  Semi-phosphorylative Entner-Doudoroff pathway, gluconate => glycerate-3P (M00308)
  Galactonate degradation, De Ley-Doudoroff pathway, galactonate => glycerate-3P (M00552)

Name of this reaction: D-glyceraldehyde-3-phosphate:NADP+ oxidoreductase (phosphorylating)
KEGG reaction R01063

[Enzymes]
  glyceraldehyde-3-phosphate dehydrogenase (NADP+) (phosphorylating) (EC 1.2.1.13)
  glyceraldehyde-3-phosphate dehydrogenase (NAD(P)+) (phosphorylating) (EC 1.2.1.59)

[Orthologs]
  glyceraldehyde-3-phosphate dehydrogenase (NAD(P)+) (phosphorylating) (gap2, gapB, K00150)
  glyceraldehyde-3-phosphate dehydrogenase (NADP+) (phosphorylating) (GAPA, K05298): Arabidopsis GAPA-2, GAPB, GAPA

[Comment]
  NAD+ (ec 1.2.1.59, see R01061)

[Cross-references]
  RHEA: 10299
